KTN1 (kinectin 1 (kinesin receptor))
Signalling relations curated in SPIKE. Organism: Homo sapiens.

- Interacts with: PLEKHA5 (Y2H) [PMID 20936779]; IKBKE (Y2H) [PMID 14743216, 17145710]